MNXR195205: 1-deoxy-D-xylulose-5-phosphate synthase

Reaction: DXP synthase + D-glyceraldehyde 3-phosphate = Enzyme-ligand complex
Not balanced or not checked.
Compounds:
- DXP synthase (MNXM1137491; sabiorkM:32230)
- D-glyceraldehyde 3-phosphate (MNXM1372045; chebi:59776), C3H5O6P, charge -2, SMILES O=C[C@H](O)COP(=O)([O-])[O-]
- Enzyme-ligand complex (MNXM162296; sabiorkM:29030)
EC numbers: 2.2.1.7 (1-deoxy-D-xylulose-5-phosphate synthase)

The same reaction in each source database:
- SABIO-RK 15824: D-Glyceraldehyde 3-phosphate + DXP synthase = Enzyme-ligand complex
